# Dolichyl-diphosphooligosaccharide--protein glycosyltransferase subunit STT3B (gene STT3B, UniProt Q8TCJ2, HMDBP07257, locus 3p23); also called Oligosaccharyl transferase subunit STT3B, STT3-B, Source of immunodominant MHC-associated peptides homolog

Organism: Homo sapiens
Type: enzyme
EC: 2.4.99.18
Location: Endoplasmic reticulum membrane; Multi-pass membrane protein
General function: Involved in oligosaccharyl transferase activity
Specific function: Catalytic subunit of the N-oligosaccharyl transferase (OST) complex which catalyzes the transfer of a high mannose oligosaccharide from a lipid-linked oligosaccharide donor to an asparagine residue within an Asn-X-Ser/Thr consensus motif in nascent polypeptide chains. N-glycosylation occurs cotranslationally and the complex associates with the Sec61 complex at the channel-forming translocon complex that mediates protein translocation across the endoplasmic reticulum (ER). STT3B is present in a small subset of OST complexes and mediates both cotranslational and post-translational N-glycosylation of target proteins: STT3B-containing complexes are required for efficient cotranslational glycosylation and while they are less competent than STT3A-containing complexes for cotranslational glycosylation, they have the ability to mediate glycosylation of some nascent sites that are not accessible for STT3A. STT3B-containing complexes also act post-translationally and mediate modification of skipped glycosylation sites in unfolded proteins. Plays a role in ER-associated degradation (ERAD) pathway that mediates ubiquitin-dependent degradation of misfolded endoplasmic reticulum proteins by mediating N-glycosylation of unfolded proteins, which are then recognized by the ERAD pathway and targeted for degradation. Mediates glycosylation of the disease variant AMYL-TTR 'Asp-38' of TTR at 'Asn-118', leading to its degradation.
Domains: STT3 (PF02516)

## Reactions
Dolichyl diphosphooligosaccharide + [protein]-L-asparagine = Dolichyl diphosphate + a glycoprotein with the oligosaccharide chain attached by N-beta-D-glycosyl linkage to a protein L-asparagine (experimental data)
Dolichyl diphosphooligosaccharide + Protein asparagine = Dolichyl diphosphate + Glycoprotein with the oligosaccharide chain attached by N-glycosyl linkage to protein L-asparagine (experimental data; R04216)
Protein asparagine+ = Dolichyl diphosphate+ (experimental data; R05976)

## Associated metabolites
Dolichyl diphosphate; L-Asparagine

## Pathways
N-Glycan biosynthesis (map00510); protein glycosylation; Protein processing in endoplasmic reticulum (map04141)

## Gene Ontology
Biological process: co-translational protein modification; post-translational protein modification; protein N-linked glycosylation via asparagine; ER-associated protein catabolic process; glycoprotein catabolic process; response to unfolded protein
Cellular component: oligosaccharyltransferase complex; integral to membrane
Component: membrane; cell part
Function: oligosaccharyl transferase activity; transferase activity; catalytic activity; transferase activity, transferring glycosyl groups; transferase activity, transferring hexosyl groups
Molecular function: dolichyl-diphosphooligosaccharide-protein glycotransferase activity
Process: metabolic process; macromolecule metabolic process; macromolecule modification; protein modification process; protein amino acid glycosylation

## References
PMID 19159218, PMID 14702039, PMID 15489334, PMID 18669648, PMID 19690332, PMID 19369195, PMID 17081983, PMID 19413330, PMID 12887896, PMID 15835887, PMID 12439619